Molecular pathways related to EGFR-TKI resistance
Development of Traditional Chinese Medicine in combination with EGFR Inhibitors against Cancer. Xiao Chen, et al. J Cancer. 2025;16(8). PMC12170998, F3

Schematic diagram of the molecular pathways related to EGFR-TKI resistance. EGFR kinase domain mutations and the upregulation or activation of other RTKs (such as AXL, MET, HER2 and IGF-1R which can cross the suppressed EGFR signaling pathway and activate downstream pathways) lead to resistance to EGFR-TKIs

Automatic matches of the figure's words to Homo sapiens gene names (unchecked): AXL, EGFR, IGF1R, PTEN, MTOR
